RPN1 (Homo sapiens): relations recorded in Recon X
The pairs below are inferred automatically from reactions and complexes. Any citations are for those, not for the pair itself.

RPN1 catalyses a step that follows the step catalysed by ALG8 [PMID 8413235, 9367678].
RPN1 catalyses a step that precedes the step catalysed by DOLPP1 [PMID 12137737]; MOGS [PMID 8413235, 9367678].
RPN1 controls production of dolichyl diphosphate [PMID 8413235, 9367678].
RPN1 is in a complex with DAD1 [PMID 12887896, 14681455, 27085638, 31831667]; DDOST [PMID 12887896, 14681455, 22016385, 27085638, 31831667]; RPN2 [PMID 12887896, 14681455, 22016385, 27085638, 31831667].